Ramipril
Mus musculus, Comparative Toxicogenomics Database, MeSH D017257

Ramipril results in decreased expression of mRNA:
- Cyba, Cybb (PMID 16891913)

Ramipril results in increased expression of mRNA:
- REN (PMID 14504926)

Ramipril results in decreased expression of:
- Tgfb1 (PMID 12631109)

Interactions in context:
- NOS3 protein affects the reaction [Ramipril results in increased abundance of Cyclic GMP] (PMID 16891913)

Effects on cell and tissue processes:
- Ramipril results in decreased apoptotic process, in Heart, Myocytes, Cardiac (PMID 19380417)
- Ramipril results in decreased apoptotic process, in Heart, Endothelial Cells (PMID 19380417)
- Ramipril results in decreased membrane lipid catabolic process, in Blood (PMID 10630734)
- Ramipril results in decreased regulation of blood pressure, in Cardiovascular System (PMID 10630734)
- Ramipril results in decreased response to oxidative stress (PMID 18845058)
- Ramipril promotes the reaction [Acetylcholine results in increased vasodilation], in Blood Vessels (PMID 18845058)
